Causal activity model. Organism: Mus musculus.

1. activity of Hmga1 [PMID 15924147]
   is causally upstream of or within response to insulin [PMID 15924147]

2. activity of Hmga1 [PMID 15924147]
   is causally upstream of or within gene expression [PMID 15924147]

3. activity of Hmga1 [PMID 15924147]
   is causally upstream of or within insulin binding [PMID 15924147]

4. activity of Hmga1 [PMID 15924147]
   is causally upstream of or within insulin receptor signaling pathway [PMID 15924147]

5. activity of Hmga1 [PMID 15924147]
   is causally upstream of or within insulin secretion [PMID 15924147]

6. activity of Hmga1 [PMID 15924147]
   is causally upstream of or within glucose homeostasis [PMID 15924147]

Gene products: Hmga1

Model: Hmga1 mouse PMID:15924147